# BTB/POZ domain-containing protein 9
KEGG ortholog K10481
Symbol: BTBD9

## Functional classification
  KEGG Orthology (KO) > Brite Hierarchies > Protein families: genetic information processing > Ubiquitin system
  Ubiquitin system > Ubiquitin ligases (E3) > Multi subunit Ring-finger type E3 > Cul3 complex > Adoptor and target recognizing subunit (BTB)

## Genes in model organisms
  Homo sapiens (human): BTBD9
  Mus musculus (house mouse): Btbd9
  Drosophila melanogaster (fruit fly): BTBD9
  Caenorhabditis elegans (nematode): hpo-9
  Rattus norvegicus (rat): Btbd9
  Danio rerio (zebrafish): btbd9

## References
  Schormair B et al. MEIS1 and BTBD9: genetic association with restless leg syndrome in end stage renal disease. J Med Genet 48:462-6 (2011) doi:10.1136/jmg.2010.087858
